Oxaloglycolate (cpd02186) in ModelSEED biochemistry

formula C4H2O6, charge -2, mass 146.0; SMILES O=C([O-])C(=O)C(O)C(=O)[O-]; InChIKey RMHHUKGVZFVHED-UHFFFAOYSA-L

Synonyms: 2-Hydroxy-3-oxosuccinate; 2-hydroxy-3-oxosuccinate

KEGG C03459; MetaCyc CPD-66; BiGG oxglyc

Formed in:
- NAD + meso-Tartrate <=> NADH + H+ + Oxaloglycolate (rxn01847, EC 1.1.1.93)
- Dihydroxyfumarate <=> Oxaloglycolate (rxn02243)
- NAD + Tartrate <=> NADH + H+ + Oxaloglycolate (rxn04143, EC 1.1.1.93)
- CO2 + Glycerate + NAD-P-OR-NOP <=> 2 H+ + Oxaloglycolate + NADH-P-OR-NOP (rxn16893, EC 1.1.1.92)
Consumed in:
- NADH + 2 H+ + Oxaloglycolate => NAD + CO2 + Glycerate (rxn01283, EC 1.1.1.92)
- NADPH + 2 H+ + Oxaloglycolate => NADP + CO2 + Glycerate (rxn01284, EC 1.1.1.92)